Organism: Solanum lycopersicum
Source: GreenCells
Tissue: shoot apex

Published markers (20):
- LOC101243884 (isoleucine N-monooxygenase 1-like):  -
- LOC101249293 (protein FAF-like, chloroplastic):  -
- LOC101250604 (dof zinc finger protein DOF2.4):  -
- LOC101253063 (tryptophan N-monooxygenase CYP79A68-like):  -
- LOC101255126 (dof zinc finger protein DOF2.4):  -
- LOC101256250 (dof zinc finger protein DOF5.1):  -
- LOC101257394 (tryptophan N-monooxygenase CYP79A68-like):  -
- LOC101261145 (protein SMAX1-LIKE 3):  -
- LOC101262825 (SMAX1-like protein):  -
- LOC101262880 (dof zinc finger protein DOF2.4-like):  -
- LOC101268871 (protein FANTASTIC FOUR 1-like):  -
- LOC104647982 (protein FANTASTIC FOUR 3-like):  -
- Solyc01g011105.1:  -
- Solyc02g067550.2:  -
- Solyc02g087470.4:  -
- Solyc04g025410.1:  -
- Solyc05g006610.4:  -
- Solyc09g065140.1:  -
- Solyc10g082000.3:  -
- Solyc11g006650.3:  -

Cell type: Phloem, shoot apex
